MNXR136449: rbs_150

Reaction: maltodextrin(m) + amylopectin(n-m) = amylopectin(n) + H2O
Not balanced or not checked.
Compounds:
- maltodextrin(m) (MNXM12183; seedM:cpd16139)
- amylopectin(n-m) (MNXM16029; seedM:cpd16140)
- amylopectin(n) (MNXM8294; seedM:cpd16137)
- H2O (WATER; mnx:WATER), H2O, charge 0, SMILES [H]O[H]

The same reaction in each source database:
- ModelSEED rxn11056 (rbs_150): H2O + amylopectin(n) = maltodextrin(m) + amylopectin(n-m)
